Pathway figure: Blocking the Hepatic Branch of the Vagus Aggravates Hepatic Ischemia-Reperfusion Injury via Inhibiting the Expression of IL-22 in the Liver
Paper: Blocking the Hepatic Branch of the Vagus Aggravates Hepatic Ischemia-Reperfusion Injury via Inhibiting the Expression of IL-22 in the Liver. Heng Zhou, et al. J Immunol Res. 2021;2021:6666428. PMC8429033, F7
Candidate Homo sapiens genes, from OCR of the figure and alias matching: STAT3, TYK2, CCND1

Caption: Schematic representation depicting the potential mechanisms of Hv (hepatic vagotomy) aggravating hepatic ischemia-reperfusion injury. Expression of IL-22 induced by IR injury in the liver was significantly downregulated when the hepatic vagus branch was cut off. Following this, the activation of STAT3 signaling pathway is downregulated, and then the expression of cyclin D1 is downregulated, which eventually aggravates liver injury. In mice treated with exogenous IL-22, the aggravating effect of Hv on liver injury was reversed due to the IL-22 supplementation.
